Organisms with evidence: Nicotiana attenuata
Source: PlantCyc 17.0

Reaction steps:
1. a jasmonate + L-leucine + ATP => a jasmonoyl-L-leucine + AMP + pyrophosphate (EC 6.3.2.52)
   enzyme: jasmonoyl-leucine synthetase [Nicotiana attenuata], encoded by JAR6; evidence: PMID 17273867. Note: JAR6 is a jasmonyl-amino acid synthetase that is up-regulated, at the transcriptional level, in response to wounding, or wounding and treatment with the oral secretions of the herbivorous tobacco hornworm. Plants with reduced levels of JAR6 transcripts produce lower amounts of JA-isoleucine, JA-leucine, and JA-valine, suggesting that this enzyme is involved in the production of those compounds in vivo.
   enzyme: jasmonoyl-leucine synthetase [Nicotiana attenuata], encoded by JAR4; evidence: PMID 17273867, 17085687. Note: JAR4 is a jasmonyl-amino acid synthetase that is up-regulated, at the transcriptional level, in response to wounding, or wounding and treatment with the oral secretions of the herbivorous tobacco hornworm. Plants with reduced levels of JAR4 transcripts produce lower amounts of JA-isoleucine [PMID 17273867, 17085687], JA-leucine, and JA-valine, suggesting that this enzyme is involved in the production of those compounds in vivo.
2. a jasmonate + L-valine + ATP => a jasmonoyl-L-valine + AMP + pyrophosphate (EC 6.3.2.52)
   enzyme: jasmonoyl-valine synthetase [Nicotiana attenuata], encoded by JAR6; evidence: PMID 17273867. Note: JAR6 is a jasmonyl-amino acid synthetase that is up-regulated, at the transcriptional level, in response to wounding, or wounding and treatment with the oral secretions of the herbivorous tobacco hornworm. Plants with reduced levels of JAR6 transcripts produce lower amounts of JA-isoleucine, JA-leucine, and JA-valine, suggesting that this enzyme is involved in the production of those compounds in vivo.
   enzyme: jasmonoyl-valine synthetase [Nicotiana attenuata], encoded by JAR4; evidence: PMID 17273867, 17085687. Note: JAR4 is a jasmonyl-amino acid synthetase that is up-regulated, at the transcriptional level, in response to wounding, or wounding and treatment with the oral secretions of the herbivorous tobacco hornworm. Plants with reduced levels of JAR4 transcripts produce lower amounts of JA-isoleucine [PMID 17273867, 17085687], JA-leucine, and JA-valine, suggesting that this enzyme is involved in the production of those compounds in vivo.
3. a jasmonate + L-isoleucine + ATP => a jasmonoyl-L-isoleucine + AMP + pyrophosphate (EC 6.3.2.52)
   enzyme: jasmonyl-isoleucine synthetase [Arabidopsis thaliana], encoded by AT2G46370; evidence: PMID 12084835, 17637677, 15258265, 17291501, 19349968, 18247047. Note: JAR1 is a jasmonate:amino acid transferase that plays an important role in jasmonic acid metabolism and jasmonic acid signaling in Arabidopsis thaliana [PMID 15258265, 17291501, 18247047]. It is structurally related to the acyl adenylate-forming firefly luciferase superfamily of enzymes and it has adenylation activity in vitro. In vivo, JAR1 appears to be primarily involved in the production of a jasmonoyl-L-isoleucine (JA-Ile). This compound has been shown to be an active form of jasmonic acid that promotes the interaction between COI1 (an F-box) protein and the JAZ1 repressor protein in Arabidopsis thaliana. In this manner, JA-Ile is believed to help destabilize the JAZ1 repressor and thereby promote JA-responsive transcription. In vitro, JAR1 can catalyze the addition of many different amino acids to jasmonate [PMID 15258265, 17291501, 18247047]. A few of these JA-amino acid conjugates have been identified in Arabidopsis thaliana, including JA-Val, JA-Leu, JA-Phe, and JA-ACC, but their levels do not change in a jar1 mutant suggesting that other enzymes must catalyze the formation of these products in vivo. In vitro analyses of JAR1 show that its Km for isoleucine (0.03 mM), is more than 60-fold lower than its Km for leucine (1.93 mM), phenylalanine (1.84 mM), and valine (2.49 mM) and provide an explanation for the in vivo production of JA-Ile by this enzyme. In addition, although JAR1 can act on (+)-jasmonate and OPC-4 (3-oxo-2-(2Z-pentenyl)-cyclopentane-1-butyric acid) in vitro, it shows the highest rate of activity with (-)-jasmonate. 12-OH-jasmonyl-isoleucine, another JA conjugate identified in Arabidopsis thaliana, can also be formed in vitro by JAR1 but the physiological significance of this reaction is unknown. There is increasing evidence that different stereoisomers of JA-Ile have very different biological activities. For example, initial studies suggested that (-)-JA-Ile was a biologically active phytohormone [PMID 17291501]. However, later work shows that (+)-7-epi-jasmonoyl-L-isoleucine is the biologically active form of the compound. This compound exists at low levels in most commercial preparations of (-)-jasmonoyl-L-isoleucine and may explain the observed biologically activity originally associated with the (-)-JA-Ile stereoisomer. A pure preparation of (-)-JA-Ile does does not promote JAZ/COI1 binding in vitro. Interestingly, the biologically active form, (+)-7-epi-jasmonoyl-L-isoleucine, more closely resembles the potent bacterial phytotoxin coronatine than (-)-jasmonoyl-L-isoleucine does [PMID 19349968, 19377448]. More work will be needed to determine whether JAR1 acts on (+)-7-epi-jasmonate to generate (+)-7-epi-jasmonoyl-L-isoleucine or whether this arises from the spontaneous epimerization of (-)-jasmonoyl-L-isoleucine after it has been synthesized by JAR1. Several jar1 mutants have been identified and studied [PMID 12084835, 18247047, 15258265]. These mutants demonstrate that JAR1 activity is required for wounding responses, protection against ozone damage, resistance to fungi and pathogens, and other jasmonate-related responses (see references in ). Outside of the realm of jasmonate metabolism, JAR1 can also promote the formation of pA4 (adenosine tetraphosphate) from tripolyphosphate (triphosphate) and ATP in vitro. It therefore remains possible that JAR1 could affect the pools of uncommon nucleoside polyphosphates present in Arabidopsis plants, but, no in vivo confirmation of this activity has been reported to date.
   enzyme: jasmonoyl-isoleucine synthetase [Nicotiana attenuata], encoded by JAR6; evidence: PMID 17273867. Note: JAR6 is a jasmonyl-amino acid synthetase that is up-regulated, at the transcriptional level, in response to wounding, or wounding and treatment with the oral secretions of the herbivorous tobacco hornworm. Plants with reduced levels of JAR6 transcripts produce lower amounts of JA-isoleucine, JA-leucine, and JA-valine, suggesting that this enzyme is involved in the production of those compounds in vivo.
   enzyme: jasmonoyl-isoleucine synthetase [Nicotiana attenuata], encoded by JAR4; evidence: PMID 17273867, 17085687. Note: JAR4 is a jasmonyl-amino acid synthetase that is up-regulated, at the transcriptional level, in response to wounding, or wounding and treatment with the oral secretions of the herbivorous tobacco hornworm. Plants with reduced levels of JAR4 transcripts produce lower amounts of JA-isoleucine [PMID 17273867, 17085687], JA-leucine, and JA-valine, suggesting that this enzyme is involved in the production of those compounds in vivo.
   follows step 1
4. a jasmonate + L-glutamine + ATP => a jasmonoyl-glutamine + AMP + pyrophosphate (EC 6.3.2.52)
   no enzyme is linked to this step in the database
   follows step 1, 2
5. a jasmonate + L-phenylalanine + ATP => a jasmonoyl-L-phenylalanine + AMP + pyrophosphate (EC 6.3.2.52)
   no enzyme is linked to this step in the database
6. a jasmonate + 1-aminocyclopropane-1-carboxylate + ATP => a jasmonoyl-1-aminocyclopropane-1 carboxylate + AMP + pyrophosphate (EC 6.3.2.52)
   no enzyme is linked to this step in the database
   follows step 1, 2, 3

Genes (3): JAR6, JAR4, AT2G46370

Pathway name: superpathway of jasmonoyl-amino acid conjugates biosynthesis

Identifier: PWY-6234
Sub-pathways: jasmonoyl-amino acid conjugates biosynthesis II; jasmonoyl-amino acid conjugates biosynthesis I
Expected taxonomic range: Viridiplantae
References: PMID 15258265, 17273867, 17085687, 17513307, 18812165, 9315685, 18458331, 17637677, 19349968, 9733548, 9141491

Summary:
Please note: Not all of the reactions shown in this superpathway may be found in each of the organisms listed under the "Species Data Available for:" list. Rather, this superpathway has been generated to show the diversity of jasmonyl-amino acid conjugates that are synthesized by a number of different plant species. Jasmonates are an important class of compounds, related to (-)-jasmonate, found throughout the plant kingdom as well as in fungi [PMID 17513307]). These compounds may participate in a number of biological processes including resistance to herbivores and some pathogens, protection against ozone, senescence, and reproductive development (reviewed in [PMID 19025383, 17513307]). Many different jasmonate precursors and jasmonate derivatives have biological activity, including jasmonyl (JA)-amino acid conjugates. Different species may have a different array of JA-amino acid conjugates, and the biological activity of each compound may differ between species. For example, jasmonyl-isoleucine (JA-Ile) has been shown to have biological activity in a number of different plants, including Arabidopsis thaliana [PMID 15258265, 18247047], Nicotiana attenuata[PMID 17273867, 17085687], Achyranthes bidentata [PMID 18812165], barley [PMID 9315685], tomato [PMID 18458331], rice [PMID 9013895] and others. In Arabidopsis thaliana, JA-Ile promotes the interaction between COI1 (an F-box) protein and the JAZ1 repressor protein. In this manner, JA-Ile is believed to help destabilize the JAZ1 repressor and thereby promote JA-responsive transcription [PMID 17637677]. COI1 and JAZ homologs have been found in other plants, such as tomato, where they also bind in a JA-Ile-dependent manner, [PMID 18458331], indicating that JA-Ile might have a similar function in other plant species. However, this has not been studied in Nicotiana attenuata to date. Interestingly, in Polygonum longisetum, a weed commonly found in Japan, a treatment of 100 uM JA-Ile fails to stimulate the normal JA-responsive emissions of volatile sesquiterpenes indicating that even JA-Ile may not be similarly effective in all plants. Other differences in biological activity have been observed across species for many other conjugates including JA-ACC, JA-leucine, and JA-valine. The enzymes capable of synthesizing JA-amino acid conjugates are structurally related to the acyl adenylate-forming firefly luciferase superfamily of enzymes [PMID 12084835, 15258265]. To date, JA-amino acid synthetase enzymes have been identified in Arabidopsis thaliana [PMID 15258265] and Nicotiana attenuata [PMID 17273867, 17085687], but given the widespread identification of these compounds in numerous species, homologous enzymes must exist throughout the plant kingdom. Additional studies in Arabidopsis thaliana suggest that the specific isomeric forms of the same jasmonate can have very different biological effects [PMID 19349968]. For example, initial studies suggested that (-)-JA-Ile was a biologically active phytohormone [PMID 17291501]. However, later work shows that (+)-7-epi-jasmonoyl-L-isoleucine is the biologically active form of the compound [PMID 19349968]. This compound exists at low levels in most commercial preparations of (-)-jasmonoyl-L-isoleucine and may explain the observed biologically activity originally associated with the (-)-JA-Ile diastereomer. A pure preparation of (-)-JA-Ile does does not promote JAZ/COI1 binding in vitro [PMID 19349968]. Interestingly, the biologically active form, (+)-7-epi-jasmonoyl-L-isoleucine, more closely resembles the potent bacterial phytotoxin coronatine than (-)-jasmonoyl-L-isoleucine does [PMID 19349968, 19377448]. In some species, certain JA-amino acid conjugates have no discernable biological activity, e.g. JA-Val in Arabidopsis thaliana [PMID 15258265]. It is unclear whether these are storage forms of JA or catabolic intermediates. Another important phytohormone, indole-3-acetic acid (IAA), can be conjugated with several amino acids, as shown in the indole-3-acetate inactivation VIII pathway. Some of these compounds, such as IAA-aspartate are targeted for further breakdown ([PMID 9733548], (see indole-3-acetate inactivation IV), while others, such as, IAA-alanine may serve as storage forms. A family of amido hydrolases can release free, active IAA from some of these "storage" IAA conjugates [PMID 7792259, 10072397]. But, to date, no JA-amido hydrolases (that could release free JA from the amino acid conjugates) have been identified in plants. However, this enzymatic activity has been detected in the fungus, Botryodiplodia theobromae [PMID 9141491]. Further work will be required to determine the metabolic and functional fate of the "inactive" JA-amino acid conjugates in different species.
